C5a peptidase
KEGG ortholog K08652
Symbol: C5AP, scpA, scpB
EC: 3.4.21.110

Functional classification
- KEGG Orthology (KO) > Brite Hierarchies > Protein families: metabolism > Peptidases and inhibitors
- KEGG Orthology (KO) > Brite Hierarchies > Protein families: genetic information processing > Chaperones and folding catalysts
- Enzymes > 3. Hydrolases > 3.4  Acting on peptide bonds (peptidases) > 3.4.21  Serine endopeptidases > 3.4.21.110  C5a peptidase
- Peptidases and inhibitors > Serine peptidases > Family S8: subtilisin family
- Chaperones and folding catalysts > Intramolecular chaperones > Subtilisin family

Cross-references
- COG: COG1404

References
- Santillan DA et al. Efficacy of polymeric encapsulated C5a peptidase-based group B streptococcus vaccines in a murine model. Am J Obstet Gynecol 205:249.e1-8 (2011) doi:10.1016/j.ajog.2011.06.024
- Chen CC and Cleary PP. Complete nucleotide sequence of the streptococcal C5a peptidase gene of Streptococcus pyogenes. J Biol Chem 265:3161-7 (1990) PMID:2406246
